Organism: Halalkalibacterium halodurans (strain ATCC BAA-125 / DSM 18197 / FERM 7344 / JCM 9153 / C-125) (Bacillus halodurans)

Sub-pathway: L-glutamate from L-proline
Step 2 of 2: 1-pyrroline-5-carboxylate dehydrogenase 1, gene rocA1 (BH2737), UniProt Q9K9B2, EC 1.2.1.88
  L-glutamate 5-semialdehyde + NAD(+) + H2O = L-glutamate + NADH + 2 H(+) [RHEA:30235]
  Function: Oxidizes L-glutamate 5-semialdehyde (the open-chain tautomer of 1-pyrroline-5-carboxylate/P5C) to L-glutamate in the second step of proline degradation.
  Evidence for the pathway: by similarity
Step 2 of 2: 1-pyrroline-5-carboxylate dehydrogenase 2, gene rocA2 (BH3940), UniProt Q9K5Z5, EC 1.2.1.88
  L-glutamate 5-semialdehyde + NAD(+) + H2O = L-glutamate + NADH + 2 H(+) [RHEA:30235]
  Function: Oxidizes L-glutamate 5-semialdehyde (the open-chain tautomer of 1-pyrroline-5-carboxylate/P5C) to L-glutamate in the second step of proline degradation.
  Evidence for the pathway: by similarity

Pathway: L-proline degradation into L-glutamate (amino-acid degradation) in Halalkalibacterium halodurans (strain ATCC BAA-125 / DSM 18197 / FERM 7344 / JCM 9153 / C-125) (Bacillus halodurans).
